Text mining of the figure suggests these Homo sapiens genes: HLA-DRB1, OMP, AIR

Caption: Prediction of antiviral targets [reactions] from single-reaction perturbations in a virus-optimized system for CHIKV, DENV and ZIKV. (a) Simplified schematic for single-reaction knockouts, where flux ranges for a desired reaction flux v are shown for both host- and virus-optimized systems. Square brackets, associated with specific flux vector indices 1–7, denote the lower (lb) and upper (up) flux bounds ([lb,ub]). Under knockout conditions both lb and ub are set to zero. (b) Simplified schematic for single-reaction enforcements, where flux ranges for a desired reaction flux v are shown for both host- and virus-optimized systems. Square brackets, associated with specific flux vector indices 1–7, denote the lower (lb) and upper (up) flux bounds ([lb,ub]). Under host-derived enforcement conditions, lb and ub are set to e− and e+, respectively (see Methods). (c) Reaction pathway schematic showing the top 29 reactions from host-derived flux enforcement analysis and their associated antiviral drugs and inhibitors. Key reactions inhibiting virus optima when flux ranges derived from host and virus flux variability analysis are enforced (the same reactions listed in electronic supplementary material, file S4). Abbreviations used for the compounds and reactions are as in electronic supplementary material, tables S2 and S3, respectively. Some of the identified reactions are interconnected, forming pathways. Coloured reaction arrows indicate pathways associated with subsystems: orange, pyrimidine synthesis; purple, pentose phosphate pathway; blue, purine synthesis; green, nucleotide biosynthesis. The starting metabolites into these pathways, glutamine and d-ribose 5-phosphate, are derived from glutamine biosynthesis and pentose phosphate pathways. Reactions targeted by a known antiviral or inhibitor are marked by white and red filled stars and circles, respectively. Complete list of antiviral compounds from which the matches were obtained is provided as electronic supplementary material, table S1. A complete list of inhibitors and the associated reactions is provided as electronic supplementary material, file S4. A complete list of enforcement results for all reactions is provided as electronic supplementary material, files S2 and S5.
Paper: Integrated human-virus metabolic stoichiometric modelling predicts host-based antiviral targets against Chikungunya, Dengue and Zika viruses. Sean Aller, et al. J R Soc Interface. 2018 Sep;15(146):20180125. PMC6170780, F4
Pathway figure: Prediction of antiviral targets [reactions] from single-reaction perturbations in a virus-optimized system for CHIKV, DENV and ZIKV
